Organism: Aeromonas hydrophila subsp. hydrophila (strain ATCC 7966 / DSM 30187 / BCRC 13018 / CCUG 14551 / JCM 1027 / KCTC 2358 / NCIMB 9240 / NCTC 8049)

Sub-pathway: pyridoxine 5'-phosphate from D-erythrose 4-phosphate
Step 1 of 5: D-erythrose-4-phosphate dehydrogenase, gene epd (AHA_0780), UniProt A0KGD2, EC 1.2.1.72
  D-erythrose 4-phosphate + NAD(+) + H2O = 4-phospho-D-erythronate + NADH + 2 H(+) [RHEA:12056]
  Location: Cytoplasm
  Function: Catalyzes the NAD-dependent conversion of D-erythrose 4-phosphate to 4-phosphoerythronate.
  Evidence for the pathway: by sequence model
Step 2 of 5: Erythronate-4-phosphate dehydrogenase, gene pdxB (AHA_2683), UniProt A0KLP0, EC 1.1.1.290
  4-phospho-D-erythronate + NAD(+) = (R)-3-hydroxy-2-oxo-4-phosphooxybutanoate + NADH + H(+) [RHEA:18829]
  Location: Cytoplasm
  Evidence for the pathway: by sequence model

Pathway: pyridoxine 5'-phosphate biosynthesis (cofactor biosynthesis) in Aeromonas hydrophila subsp. hydrophila (strain ATCC 7966 / DSM 30187 / BCRC 13018 / CCUG 14551 / JCM 1027 / KCTC 2358 / NCIMB 9240 / NCTC 8049).
